Organism: Mus musculus
Source: CORUM
Cell line: 3T3 cells
Purification: coimmunoprecipitation
Reference: PMID 19381274

Subunits (4):
- Abl2 (ABL proto-oncogene 2, non-receptor tyrosine kinase): Abelson tyrosine-protein kinase 2
- Crk (Crk proto-oncogene, adaptor protein): Adapter molecule crk
- Unc119 (unc-119 lipid binding chaperone): Protein unc-119 homolog A
- Abl1 (Abl proto-oncogene 1, non-receptor tyrosine kinase): Tyrosine-protein kinase ABL1

Complex: Abl1-Abl2-Crk-Unc119 complex
Functions: negative regulation of protein kinase activity by protein phosphorylation
